Regulon: AcoR regulon
Species: Bacillus amyloliquefaciens FZB42
Database: RegPrecise 3
Biological process: Acetoin utilization
Effector: Acetoin
Regulator family: Fis
Regulator locus tag: RBAM_008340
Regulog: AcoR - Bacillales
Regulator type: Transcription factor
Regulation mode: activator
Size: 4 genes in 1 operons
Method: comparative genomics reconstruction; positions are relative to the first gene's start codon

Regulated operons:
- acoA-acoB-acoC-acoL. Site: GACAAAATGAGACACCTGTCTCAAACTGTCTC at -129 (score 8.1). Genes: acoA (RBAM_008300): Acetoin dehydrogenase E1 component alpha-subunit (EC 1.2.4.-); acoB (RBAM_008310): Acetoin dehydrogenase E1 component beta-subunit (EC 1.2.4.-); acoC (RBAM_008320): Dihydrolipoamide acetyltransferase component (E2) of acetoin dehydrogenase complex (EC 2.3.1.-); acoL (RBAM_008330): Dihydrolipoamide dehydrogenase of acetoin dehydrogenase (EC 1.8.1.4).
